ATG9 (SGD:S000002308)
Organism: Saccharomyces cerevisiae S288C
Type: Gene Ontology causal activity model

Annotated activities:
- ATG9 acts in piecemeal microautophagy of the nucleus [PMID 18701704]
- ATG9 acts in reticulophagy [PMID 26181331]
- ATG9 acts in protein localization to phagophore assembly site (input YPT1) [PMID 23129774]
- ATG9 acts in mitophagy [PMID 19793921]
- ATG9 acts in nucleophagy [PMID 22768199]
- ATG9 acts in cytoplasm to vacuole targeting by the Cvt pathway [PMID 10662773]
- ATG9 acts in autophagosome assembly [PMID 10662773, PMID 23129774, PMID 24881874]
- ATG9 has protein binding; occurs in cytoplasmic side of transport vesicle membrane; part of autophagosome assembly [PMID 42477132]
Other statements:
- ATG9 (located in cytoplasmic vesicle membrane) [PMID 23129774]
- ATG9 (located in mitochondrion) [PMID 16874040]
- ATG9 (located in phagophore assembly site) [PMID 16874040]
- ATG9 (located in phagophore assembly site) [PMID 18497569]
- ATG9 (located in phagophore assembly site) [PMID 23129774]
- ATG9 (located in phagophore) [PMID 23549786]